TSPAN32 (Homo sapiens): relations recorded in Comparative Toxicogenomics Database

TSPAN32 is affected by 5-azacytidine [PMID 19194470]; benzo[a]pyrene [PMID 27901495]; cobalt dichloride [PMID 22941251]; paracetamol [PMID 26690555]; sodium arsenite [PMID 28589171]; triclosan [PMID 30510588]; valproic acid [PMID 29154799].